MNXR104176: Chondroitin 4-sulfotransferase, Golgi apparatus

Reaction: 2 adenosine 3',5'-bisphosphate + Chondroitin sulfate E (GalNAc4,6diS-GlcA), precursor 2 = 2 3'-phosphoadenylyl sulfate + Chondroitin sulfate C (GalNAc6S-GlcA) and D (GlcNAc6S-GlcA2S), precursor 1
Not balanced or not checked.
Compounds:
- adenosine 3',5'-bisphosphate (MNXM1103458; chebi:58343), C10H11N5O10P2, charge -4, SMILES NC1=NC=NC2=C1N=CN2[C@@H]1O[C@H](COP(=O)([O-])[O-])[C@@H](OP(=O)([O-])[O-])[C@H]1O
- Chondroitin sulfate E (GalNAc4,6diS-GlcA), precursor 2 (MNXM8414; biggM:cs_e_pre2)
- 3'-phosphoadenylyl sulfate (MNXM1104555; chebi:58339), C10H11N5O13P2S, charge -4, SMILES NC1=NC=NC2=C1N=CN2[C@@H]1O[C@H](COP(=O)([O-])OS(=O)(=O)[O-])[C@@H](OP(=O)([O-])[O-])[C@H]1O
- Chondroitin sulfate C (GalNAc6S-GlcA) and D (GlcNAc6S-GlcA2S), precursor 1 (MNXM147064; biggM:cs_c_d_e_pre1)

The same reaction in each source database:
- BiGG S4T4g (Chondroitin 4-sulfotransferase, Golgi apparatus): 2 H+ + Chondroitin sulfate E (GalNAc4,6diS-GlcA), precursor 2 + 2 Adenosine 3',5'-bisphosphate = Chondroitin sulfate C (GalNAc6S-GlcA) and D (GlcNAc6S-GlcA2S), precursor 1 + 2 3'-Phosphoadenylyl sulfate
